L-glucose degradation

Source: MetaCyc pathway diagram

Identifier: PWY-7130

Processes:
1. L-glucose + NAD+ => NADH + L-glucono-1,5-lactone + H+
   catalysed by: LgdA
2. H2O + L-glucono-1,5-lactone => L-gluconate + H+
3. L-gluconate + NAD+ => H+ + NADH + 5-dehydro-L-gluconate
   catalysed by: LgnH
4. H+ + NADPH + 5-dehydro-L-gluconate => NADP+ + D-idonate
5. D-idonate => H2O + 2-dehydro-3-deoxy-D-galactonate
   catalysed by: LgnE
6. 2-dehydro-3-deoxy-D-galactonate + ATP => 2-dehydro-3-deoxy-D-galactonate 6-phosphate + H+ + ADP
   catalysed by: KdgK; LgnF; DgoK
7. 2-dehydro-3-deoxy-D-galactonate 6-phosphate <=> D-glyceraldehyde 3-phosphate + pyruvate
   catalysed by: DgoA; LgnG
